# Uncharacterized fimbrial chaperone YqiH (yqiH, b3047, UniProt P77616)

Organism: Escherichia coli K-12 MG1655
General function: pilus organization
Specific function: Could be required for the biogenesis of a putative fimbria.

## Gene Ontology
Function: cell wall organization; cellular response to DNA damage stimulus; chaperone-mediated protein folding; outer membrane-bounded periplasmic space; pilus organization; protein binding involved in protein folding